Calcium channel, voltage-dependent, P/Q type, Cav2.1 alpha 1A subunit (gene CACNA1A, UniProt A5ACB7, BMDBP02763)

Organism: Bos taurus
Type: enzyme
General function: Involved in voltage-gated calcium channel activity

Associated metabolites
Calcium